SVP26 (SGD:S000001224)
GO-CAM causal activity model. Organism: Saccharomyces cerevisiae S288C.

Annotated activities:
- SVP26 has COPII receptor activity [mutant phenotype: PMID 20236934]
- SVP26 has COPII receptor activity; input MNN2 [physical interaction: PMID 20236934]
- SVP26 has COPII receptor activity; input KTR3 [physical interaction: PMID 20236934]
- SVP26 has COPII receptor activity; input MNN5 [physical interaction: PMID 20236934]
- SVP26 acts in endoplasmic reticulum to Golgi vesicle-mediated transport [mutant phenotype: PMID 16957051]
- SVP26 acts in protein retention in Golgi apparatus [mutant phenotype: PMID 16107716]
- SVP26 acts in fungal-type cell wall organization [mutant phenotype: PMID 16107716]
Other statements:
- SVP26 (located in COPII-coated ER to Golgi transport vesicle) [direct assay: PMID 16957051]
- SVP26 (located in Golgi membrane) [direct assay: PMID 16107716]
- SVP26 (located in endoplasmic reticulum membrane) [direct assay: PMID 16957051]
- SVP26 (located in endoplasmic reticulum) [high throughput direct assay: PMID 14562095]